The Adipogenin (Adig) Family (TC 9.B.434)

Transporter Classification Database family. Class 9: Incompletely Characterized Transport Systems; subclass 9.B: Putative transport proteins.

The Adipogenin (Adig) Family Up-regulation of adipogenin (Adig), an adipocyte plasma transmembrane protein of 80 aas and one N-terminal TMS during adipogenesis, has been documented (Hong et al. 2005). Characterization of Adig null mice has suggested roles for adipogenin in the regulation of fat mass accrual and leptin secretion (Alvarez-Guaita et al. 2021). The gene for ADIG (also known as the Small Adipocyte Factor 1) is highly upregulated during 3T3-L1 in vitro adipogenesis, and it is markedly enriched in adipose tissues. Its expression in 3T3-L1 adipocytes is positively regulated by insulin and glucose. (Ren et al. 2016). Adipogenin overexpression enhances fat accumulation of bovine myosatellite cells (Liu et al. 2017).